SBML model, repository egonw/lipidmaps-wp-curation: WP5186
Converted automatically from a diagram. The converter did not recognize some arrows, so a reaction below may stand for an inhibition or another kind of link.

Publication: PMID 25079019, PMID 27437760, PMID 35922487

Vitamin K is recycled in the liver in order to maintain sufficient levels for activating vitamin K-dependent proteins (VKDP), including certain coagulation factors. In this process, vitamin K1 (taken up from the diet) is converted to vitamin K hydroquinone (KH2), either by the dithiol-dependent vitamin K-epoxide reductase (VKOR) or by NAD(P)H dehydrogenase quinone 1. KH2 is in turn oxidized to vitamin K epoxide (KO) by the enzyme gamma-glutamyl carboxylase (GGCX). During this conversion, GGCX activates the VKDPs by converting glutamate (Glu) to gamma-carboxyglutamate (Gla). Lastly, KO is converted back into vitamin K quinone by VKOR.
Warfarin, a drug commonly used as a anticoagulant, inhibits VKOR, thus reducing the levels of VKH2 in the bloodstream. A too high dosage of warfarin can lead to heavy bleeding, a life-threatening condition. Threatment of this condition is a high dosis of Vitamine K, which is reduced to VHK2 by FSP1, a warfarin resistant reductase. The influence of FSP1 on this process, as well as its potential to eliminate lipid perozyl radicals, has been recently described in [https://doi.org/10.1038/s41586-022-05022-3 Nature(2022)] by Mishima et al.: A non-canonical vitamin K cycle is a potent ferroptosis suppressor.
[LINE:c2514] Curved connections are not supported. [CONVERSION:id4c639557] Curved connections are not supported. [LINE:c2514] Invalid interaction type. [LINE:b6b59] Invalid interaction type. [LINE:b932d] Invalid interaction type. [LINE:fc9ff] Invalid interaction type. [LINE:id7f177b7f] Invalid interaction type. [LINE:idf5ba4b4a] Invalid interaction type. [UnknownPositiveInfluenceReaction:id4c639557] Reaction should contain only one reactant and one product. [-:-] Miriam data (PUBMED: 35922516) for ddb05 already exists. Ignoring...

Compartments:    Hepatocyte (size 1); default (size 1)

Species
- dithiols [   Hepatocyte]: symbol species_0; initial 0; CHEBI:23853
- Coagulation factor VII [default]: symbol species_1; initial 0; UniProt P08709 F7
- Ferroptosis [   Hepatocyte]: symbol species_2; initial 0
- gamma-carboxyglutamate [default]: symbol species_3; initial 0; CHEBI:61938
- disulfides [   Hepatocyte]: symbol species_4; initial 0; CHEBI:48343
- gamma-carboxyglutamate [default]: symbol species_5; initial 0; CHEBI:61938
- glutamate [default]: symbol species_6; initial 0; CHEBI:14321
- glutamate [default]: symbol species_7; initial 0; CHEBI:14321
- Vitamin K-dependent protein S [default]: symbol species_8; initial 0; UniProt P07225 PROS1
- glutamate [default]: symbol species_9; initial 0; CHEBI:14321
- Vitamin K-dependent protein C [default]: symbol species_10; initial 0; UniProt P04070 PROC
- glutamate [default]: symbol species_11; initial 0; CHEBI:14321
- glutamate [default]: symbol species_12; initial 0; CHEBI:14321
- VKOR [   Hepatocyte]: symbol species_13; initial 0; EC 1.17.4.4. Vitamin-K-epoxide reductase
- VKORC1 [default]: symbol species_14; initial 0; UniProt Q9BQB6 VKORC1. "Catalytic subunit of the vitamin K epoxide reductase (VKOR) complex which reduces inactive vitamin K 2,3-epoxide to active vitamin K" Source: https://www.uniprot.org/uniprotkb/Q9BQB6/entry
- vitamin K2 [   Hepatocyte]: symbol species_15; initial 0; CHEBI:16374. AKA menaquinone, VK2 Natural vitamer Different lengths of C-side chains in the isoprenoid group are known: MK5 ~ MK15 (produces by bacteria) [PMID:35510250]
- Thrombin [default]: symbol species_16; initial 0; Ensembl ENSG00000180210
- gamma-carboxyglutamate [default]: symbol species_17; initial 0; CHEBI:61938
- Vitamin K
(VK) [   Hepatocyte]: symbol species_18; initial 0; CHEBI:28384. Group of metabolites known as Vitamin K, which are structurally similar and found in food.
- Vitamin K-dependent protein Z [default]: symbol species_19; initial 0; UniProt P22891 PROZ
- Vitamin K-dependent protein C [default]: symbol species_20; initial 0; UniProt P04070 PROC
- Coagulation factor IX [default]: symbol species_21; initial 0; UniProt P00740 F9
- glutamate [default]: symbol species_22; initial 0; CHEBI:14321
- gamma-carboxyglutamate [default]: symbol species_23; initial 0; CHEBI:61938
- NADPH [   Hepatocyte]: symbol species_24; initial 0; HMDB HMDB00221
- vitamin K2 (MK7) [   Hepatocyte]: symbol species_25; initial 0; CHEBI:44245. AKA menaquinone-7
- Vitamin K-dependent protein Z [default]: symbol species_26; initial 0; UniProt P22891 PROZ
- Coagulation factor IX [default]: symbol species_27; initial 0; UniProt P00740 F9
- gamma-carboxyglutamate [default]: symbol species_28; initial 0; CHEBI:61938
- Mqn [   Hepatocyte]: symbol species_29; initial 0. Completed through futalosine, involving five types of enzymes (MenA-MenE). 10 genomes of Firmicutes, Proteobacteria, and Bacteroidetes have a complete Men pathway [PMID:26904004].
- FSP1 [   Hepatocyte]: symbol species_30; initial 0; UniProt Q9BRQ8 AIFM2
- Vitamin K hydroquinone
(VKH2) [   Hepatocyte]: symbol species_31; initial 0; CHEBI:28433. AKA phyllohydroquinone, phylloquinol, VKH2 cofactor for the enzyme γ-glutamyl carboxylase (GGCX)
- Vitamin K-dependent proteins
inactive form: [   Hepatocyte]: symbol species_32; initial 0
- LOO• [   Hepatocyte]: symbol species_33; initial 0. lipid peroxyl radicals (LOO•)
- gamma-carboxyglutamate [default]: symbol species_34; initial 0; CHEBI:61938
- Men [   Hepatocyte]: symbol species_35; initial 0. 2-demethylmenaquinone serves as a precursor for menaquinone synthesis, involving nine types of enzymes (MenA-MenI). 24 genomes of Firmicutes and Proteobacteria have a complete Men pathway [PMID:26904004].
- Vitamin K3 [   Hepatocyte]: symbol species_36; initial 0; CHEBI:28869. menadione, synthetic form of vitamin K; interferes with glutathione function. "NQO1 competes with enzymes that redox cycle vitamin K and catalyzes two-electron reduction of vitamin K3 to hydroquinone. This skips formation of semiquinone and ROS. Therefore, NQO1 metabolically detoxifies vitamin K3 and protects cells against oxidative stress and other adverse effects." [PMID:18374191] This reaction has been described in more detail in a mouse study [PMID:24015818]
- VKORC1L1 [default]: symbol species_37; initial 0; UniProt Q8N0U8 VKORC1L1. "Can reduce inactive vitamin K 2,3-epoxide to active vitamin K (in vitro)" Source: https://www.uniprot.org/uniprotkb/Q8N0U8/entry
- Vitamin K1 [   Hepatocyte]: symbol species_38; initial 0; CHEBI:18067. AKA phylloquinone, VK Natural vitamer Made in plants (with high concentrations in green leafy vegetables). Converted by bacteria in gut microbiome to MK-4.
- c52e4 [   Hepatocyte]: symbol species_39; initial 0
- GGCX [   Hepatocyte]: symbol species_40; initial 0; UniProt P38435 GGCX. AKA γ-glutamyl carboxylase
- NADP+ [   Hepatocyte]: symbol species_41; initial 0; CHEBI:18009
- Prothrombin [default]: symbol species_42; initial 0; UniProt P00734 F2
- NQO1 [   Hepatocyte]: symbol species_43; initial 0; UniProt P15559 NQO1. AKA NAD(P)H dehydrogenase [quinone] 1
- Coagulation factor X [default]: symbol species_44; initial 0; UniProt P00742 F10
- Coagulation factor VII [default]: symbol species_45; initial 0; UniProt P08709 F7
- vitamin K2 (MK4) [   Hepatocyte]: symbol species_46; initial 0; CHEBI:78277. AKA menaquinone-4
- gamma-carboxyglutamate [default]: symbol species_47; initial 0; CHEBI:61938
- Warfarin [   Hepatocyte]: symbol species_48; initial 0; HMDB HMDB0001935
- LOOH [   Hepatocyte]: symbol species_49; initial 0. lipid hydroperoxides (LOOH)
- Vitamin K epoxide
(VKO) [   Hepatocyte]: symbol species_50; initial 0; CHEBI:15759. AKA Vitamin K1 oxide, VKO
- Coagulation factor X [default]: symbol species_51; initial 0; UniProt P00742 F10
- Vitamin K-dependent proteins
active form: [   Hepatocyte]: symbol species_52; initial 0
- glutamate [default]: symbol species_53; initial 0; CHEBI:14321
- Vitamin K-dependent protein S [default]: symbol species_54; initial 0; UniProt P07225 PROS1

Reactions
1. idef5143ba (biochemical reaction): Vitamin K1 [   Hepatocyte] + dithiols [   Hepatocyte] => Vitamin K hydroquinone
(VKH2) [   Hepatocyte] + disulfides [   Hepatocyte]
   catalyst: VKOR [   Hepatocyte]
   rhea 57746
2. id16e3906c (biochemical reaction): Vitamin K1 [   Hepatocyte] + LOO• [   Hepatocyte] => Vitamin K hydroquinone
(VKH2) [   Hepatocyte] + LOOH [   Hepatocyte]
   PMID 35922516
3. b6b59: vitamin K2 [   Hepatocyte] <=> vitamin K2 (MK7) [   Hepatocyte]
4. id7f177b7f: Vitamin K
(VK) [   Hepatocyte] <=> Vitamin K1 [   Hepatocyte]
5. id136d1678 (biochemical reaction): Vitamin K hydroquinone
(VKH2) [   Hepatocyte] + Vitamin K-dependent proteins
inactive form: [   Hepatocyte] => Vitamin K epoxide
(VKO) [   Hepatocyte] + Vitamin K-dependent proteins
active form: [   Hepatocyte]
   catalyst: GGCX [   Hepatocyte]
   rhea 45142
6. id82e38e2c (catalysis): LOO• [   Hepatocyte] => Ferroptosis [   Hepatocyte]
7. fc9ff: Vitamin K
(VK) [   Hepatocyte] <=> vitamin K2 [   Hepatocyte]
8. id910271fd (biochemical reaction): Vitamin K epoxide
(VKO) [   Hepatocyte] + dithiols [   Hepatocyte] => Vitamin K1 [   Hepatocyte] + disulfides [   Hepatocyte]
   catalyst: VKOR [   Hepatocyte]
9. ddb05 (biochemical reaction): Vitamin K hydroquinone
(VKH2) [   Hepatocyte] => Vitamin K1 [   Hepatocyte]
   catalyst: FSP1 [   Hepatocyte]
   PMID 35922516
10. id4c639557: Vitamin K1 [   Hepatocyte] => vitamin K2 (MK4) [   Hepatocyte]
   catalysts: Men [   Hepatocyte], Mqn [   Hepatocyte]
11. b932d: vitamin K2 [   Hepatocyte] <=> vitamin K2 (MK4) [   Hepatocyte]
12. c2514: Vitamin K1 [   Hepatocyte] <=> Vitamin K1 [   Hepatocyte]
13. idf5ba4b4a: VKOR [   Hepatocyte] <=> c52e4 [   Hepatocyte]
14. id9d2540ae: Warfarin [   Hepatocyte] => VKOR [   Hepatocyte]
15. idb963a51d (biochemical reaction): Vitamin K3 [   Hepatocyte] + NADPH [   Hepatocyte] => Vitamin K hydroquinone
(VKH2) [   Hepatocyte] + NADP+ [   Hepatocyte]
   catalyst: NQO1 [   Hepatocyte]